Module: GlnK-GlnL (glutamine utilization) two-component regulatory system
KEGG module M00518
Type: Functional set Pathway ko02020 Brite ko02022 Comment Signal: Glutamine [CPD: C00064 ] Reference module
This entry has been withdrawn from the current release.

[Required orthologs, block by block]
1) two-component system, sensor histidine kinase GlnK (glnK, K07717)
2) two-component system, response regulator GlnL (glnL, K07719)

[Logical definition]
K07717 K07719
